CDP-diacylglycerol degradation in Escherichia coli O9:H4 (strain HS)

Class: Phospholipid metabolism

Sub-pathway: phosphatidate from CDP-diacylglycerol
Step 1 of 1: CDP-diacylglycerol pyrophosphatase, gene cdh (EcHS_A4149), UniProt A8A723, EC 3.6.1.26
  a CDP-1,2-diacyl-sn-glycerol + H2O = a 1,2-diacyl-sn-glycero-3-phosphate + CMP + 2 H(+) [RHEA:15221]
  Location: Cell inner membrane; Single-pass membrane protein
  Evidence for the pathway: by sequence model
